Hampi (Non-JPS)
KEGG drug D11950
Also called: Glyoydii musculus et os

## Properties
- Source: Gloydius blomhoffii Gloydius brevicaudus Ptyas dhumnades

## Efficacy
- Antidote, Cardiotonic

## Classification
- Risk category of Japanese OTC drugs > Third-class OTC drugs > Crude drugs > Mamushi (pit viper)
- Crude drugs > Animals > Reptiles
- Drugs listed in the Japanese Pharmacopoeia > Crude drugs (non-JPS)

## Comment
- Removed the skin and internal organs of Mamushi

## Cross-references
- PubChem: 497620363
